miR-targeted genes in leukocytes
Homo sapiens pathway, WikiPathways WP2003
Classified as: microRNA pathway; leukocyte

This cataloge pathway was created using the database from "http://diana.cslab.ece.ntua.gr/tarbase/" with exclusions based on evidance type. This pathway only incldes miR targeted genes expressed in Leukocyte cells. This pathway is meant for data mapping.

Interactions (the order is not curated; it follows the arrows of the diagram):
1. (MIR1-1, MIR1-2) leads to (CTSC, DNAJB1, CAP1, ANXA2, G6PD, RFT1, PRSS21, MRC2, TH1L (NELFCD), GOLGA7, DDX5, TPM3, SFXN1, MTHFD2, ATP6V0A1, SNX6, YWHAQ, UNC93B1, CORO1C, PPIB, AP3D1, SAC3D1, ANPEP, NP (PNP), GAK, WDFY1, ARF4, ADPGK, SH3BGRL3, ARCN1, CSRP1, CDCP1, ADAR, SLC25A1, THBS1, BRWD2 (WDR11), POM121)
2. (MIR133A2, MIR133A1) leads to PKM2
3. (MIR30A, MIR30B, MIR30C1, MIR30C2, MIR30D, MIR30E) leads to (TMED3, TNFAIP2, GNAI2, LMNB2, PPP2R4 (PTPA), IFRD1, PRPF40A, ATP2A2, FRG1, HNRPM (HNRNPM), NP (PNP), ADPGK, TMED10, MPDU1, ANPEP, SLC7A11, PTRH1, CDCP1, MLLT11 (C1orf56), IDH1)
4. MIR24-1 (MIR3074) leads to MAPK14
5. MIRLET7B leads to (CAPG, THBS1, ATP6V0A1, RHOG, VPS39, ANAPC1, SLC1A4, POM121, TYMS, CDIPT, SCYL1, GYS1, POLR2C, HMGA1, RDH10, IFRD1, SNAP23, ATP6V1F)
6. (MIR16-1, MIR16-2) leads to (SPTLC1, CA12, HMOX1, MLLT11 (C1orf56), PPIF, TNFSF9, TPM3, SHOC2, TMEM43, ACP2, MRPL20, ARHGDIA, TXN2, IFRD1, SERPINE2, IGF2R, TMEM109, KCNN4, RFT1, RTN4, PISD, NP (PNP), CDK5RAP1, CHORDC1, MAP2K1IP1 (LAMTOR3), SEC24A)
7. MIR155 leads to (CTNNB1, BRPF3, CEBPB, MATR3, RAB6A, TXNRD1, RAB34, LPL, PDLIM5, PLXND1, FADS3 (FADS1), POLE4, GNA13, CDK5RAP3, DNAJB1, WDFY1, WDR68 (DCAF7), PHC2, TRAM1, RAB5C, TBCA, FADS1, FMNL2)
8. MIR133B leads to PKM2
9. MIR29B1 leads to Mcl1 (ADAMTSL4-AS1)
10. MIR15A leads to BCL2
11. MIR29C leads to FUSIP1 (SRSF10)
12. MIR15B leads to BCL2
13. MIR30A leads to (CDK6, THBS1, SLC7A6, tuba3 (TUBA1A))
14. (MIR16-1, MIR16-2) leads to BCL2
15. MIR34A leads to CDK6
16. MIR200A leads to ZEB1 / TCF8
17. (MIR124-2, MIR124-3, MIR124-1) leads to (RDH10, ATP6V0E (ATP6V0E1), MAPK14, ACAA2, CD164)
18. MIR370 leads to MAP3K8
19. MIR200B leads to ZEB1 / TCF8
20. MIR127 leads to BCL6
21. MIR106A leads to ARID4B / Rbp1-like
22. MIR375 leads to (USP1, ADIPOR2)
23. MIR378A leads to "TUSC2 / Fus1 , Fusion "
24. MIR200C leads to ZEB1 / TCF8

Genes and proteins (160): RDH10, TMED3, CTSC, DNAJB1, CAPG, THBS1, TNFAIP2, SPTLC1, CA12, GNAI2, LMNB2, CAP1, ATP6V0A1, BCL6, SRSF10, ANXA2, G6PD, RHOG, PTPA, VPS39, RFT1, ARID4B, CTNNB1, PRSS21, MAP3K8, USP1, ADIPOR2, MIR15A, HMOX1, C1orf56, MRC2, IFRD1, PRPF40A, NELFCD, GOLGA7, ANAPC1, DDX5, CDK6, BRPF3, TPM3, ATP6V0E1, ATP2A2, SFXN1, SLC1A4, MTHFD2, BCL2, CEBPB, PPIF, POM121, PKM, TNFSF9, FRG1, HNRNPM, MIR16-1, MIR127, TYMS, MIR3074, PNP, MATR3, SHOC2, SNX6, MIR30A, TMEM43, MAPK14, YWHAQ, RAB6A, TXNRD1, RAB34, MIR378A, ACP2, UNC93B1, LPL, PDLIM5, PLXND1, CDIPT, MIR1-1, CORO1C, PPIB, MRPL20, ARHGDIA, MIR370, TXN2, SCYL1, GYS1, POLR2C, AP3D1, ZEB1, SAC3D1, ADPGK, FADS1, POLE4, ANPEP, HMGA1, MIR200C, SERPINE2, GAK, MIR200B, GNA13, IGF2R, CDK5RAP3, MIRLET7B, MIR375, TMEM109, ADAMTSL4-AS1, SLC7A6, KCNN4, TMED10, WDFY1, TUBA1A, DCAF7, ARF4, MIR34A, MPDU1, RTN4, SLC7A11, PHC2, PISD, SH3BGRL3, ARCN1, CDK5RAP1, ACAA2, PTRH1, TRAM1, CHORDC1, SNAP23, CDCP1, CSRP1, ATP6V1F, ADAR, LAMTOR3, RAB5C, TUSC2, TBCA, SLC25A1, CD164, IDH1, SEC24A, MIR200A, MIR106A, WDR11, FMNL2, MIR16-2, MIR1-2, MIR30B, MIR30C1, MIR30C2, MIR30D, MIR30E, MIR124-2, MIR124-3, MIR133B, MIR15B, MIR133A2, MIR133A1, MIR29C, MIR155, MIR29B2, MIR24-2, MIR29B1, MIR124-1

References:
- Skoufos G et al. (2024) TarBase-v9.0 extends experimentally supported miRNA-gene interactions to cell-types and virally encoded miRNAs. Nucleic Acids Res. PMID 37986224